Curated chemical-gene interactions, Comparative Toxicogenomics Database
Organism: Mus musculus

The compound results in increased expression of protein:
- Hmox1, Nfe2l2 (PMID 12441344)

The compound affects the localization of protein:
- Ahr (PMID 17445780)

The compound results in increased expression of mRNA:
- Hmox1 (PMID 12441344)

Interactions in context:
- the compound inhibits the reaction [Tetrachlorodibenzodioxin results in increased degradation of AHR protein] (PMID 17445780)
- the compound promotes the reaction [Tetrachlorodibenzodioxin results in increased expression of CYP1A1 mRNA] (PMID 10722677)
- the compound inhibits the reaction [Lipopolysaccharides results in increased expression of IL12A mRNA] (PMID 11006016)
- the compound inhibits the reaction [Lipopolysaccharides results in increased expression of IL12B mRNA] (PMID 11006016)
- the compound promotes the reaction [Cadmium Chloride results in increased expression of NFE2L2 protein] (PMID 12441344)

Compound: benzyloxycarbonyl-isoleucyl-glutamyl(O-tert-butyl)-alanyl-leucinal (MeSH C090535)
